16alpha, 17-epoxy GA4 (cpd23366) in ModelSEED biochemistry

formula C19H23O6, charge -1, mass 348.0; SMILES C[C@]12C(=O)O[C@]3(CC[C@@H]1O)[C@@H]1CC[C@@H]4C[C@]1(CC41CO1)[C@@H](C(=O)[O-])[C@@H]32; InChIKey OQDMPMCCAJSZHB-KJIHWFIGSA-M

Synonyms: 16alpha, 17-epoxy gibberellin A4; 16alpha,17-epoxy GA4; 16alpha,17-epoxy gibberellin A4

MetaCyc CPD-12351

Formed in:
- O2 + H+ + Gibberellin A4 + NADH-P-OR-NOP <=> H2O + 16alpha, 17-epoxy GA4 + NAD-P-OR-NOP (rxn21753, EC 1.14.-.-)
- NADPH + O2 + H+ + Gibberellin A4 => H2O + NADP + 16alpha, 17-epoxy GA4 (rxn37063, EC 1.14.-.-)
- NADH + O2 + H+ + Gibberellin A4 => H2O + NAD + 16alpha, 17-epoxy GA4 (rxn37064, EC 1.14.-.-)
- O2 + Gibberellin A4 + Reduced flavin <=> H2O + H+ + Flavin + 16alpha, 17-epoxy GA4 (rxn48094)
Consumed in:
- H2O + 16alpha, 17-epoxy GA4 <=> 16, 17-dihydro-16alpha, 17-dihydroxy GA4 (rxn21774)